The p53/MDM2 pathway by HERC2
HERC Ubiquitin Ligases in Cancer. Joan Sala-Gaston, et al. Cancers (Basel). 2020 Jun;12(6):1653. PMC7352365, F3

Regulation of the p53/MDM2 pathway by HERC2. In basal conditions, HERC2 and NEURL4 regulate p53 transcriptional activity by promoting its oligomerization. MDM2 maintains low levels of p53 by targeting it for proteasomal degradation. Upon DNA damage, associated kinases phosphorylate MDM2 and HERC2. In addition, p53 is activated by acetylation and phosphorylation. The phosphorylated MDM2 is detached from the complex and is autopolyubiquitylated and subsequently degraded. Activated p53 binds to the promoters of its target genes, such as p21 or MDM2, and a negative feedback loop is established in the latter case.

Automatic matches of the figure's words to Homo sapiens gene names (unchecked): ATR, ATM, MDM2, HERC2, NEURL4
